# KRAM_NECTARY_MMN_UP

Organism: Arabidopsis thaliana
Source: PlantGSEA

Up -regulated genes displaying nectary-enriched expression profiles by MMN (Table S7 PubmedID:19604393)

Background Many flowering plants attract pollinators by offering a reward of floral nectar. Remarkably, the molecular events involved in the development of nectaries, the organs that produce nectar, as well as the synthesis and secretion of nectar itself, are poorly understood. Indeed, to Date, no genes have been shown to directly affect the de novo production or quality of floral nectar. To address this gap in knowledge, the atH1 Affymetrix? GeneChip array was used to systematically investigate the Arabidopsis nectary transcriptome to identify genes and pathways potentially involved in nectar production. Results In this study, we identified a large number of genes differentially expressed between secretory lateral nectaries and non-secretory median nectary tissues, as well as between mature lateral nectaries (post-anthesis) and immature lateral nectaries (pre-anthesis). Expression within nectaries was also compared to thirteen non-nectary reference tissues, from which 270 genes were identified as being significantly upregulated in nectaries. The expression patterns of 14 nectary-enriched genes were also confirmed via RT PCR. Upon looking into functional groups of upregulated genes, pathways involved in gene regulation, carbohydrate metabolism, and lipid metabolism were particularly enriched in nectaries versus reference tissues. Conclusion A large number of genes preferentially expressed in nectaries, as well as between nectary types and developmental stages, were identified. Several hypotheses relating to mechanisms of nectar production and regulation thereof are proposed, and provide a starting point for reverse genetics approaches to determine molecular mechanisms underlying nectar synthesis and secretion

Genes (271):
4CL8, ABCB21, ABCB7, ABCE1, ACX2, AGL44, ALDH2B4, ALDH2C4, AP2, ARF10, ARF17, ARP2, AT1G07050, AT1G11440, AT1G13940, AT1G15170, AT1G17490, AT1G17960, AT1G18720, AT1G20070, AT1G21160, AT1G21770, AT1G21920, AT1G23200, AT1G23220,
AT1G23300, AT1G26620, AT1G27870, AT1G28410, AT1G29220, AT1G29500, AT1G31910, AT1G33270, AT1G48280, AT1G51340, AT1G53885, AT1G54200, AT1G55200, AT1G55830, AT1G56320, AT1G58050, AT1G58060, AT1G64405, AT1G64620, AT1G66110, AT1G68650, AT1G69360, AT1G70270, AT1G71710, AT1G74820,
AT1G75170, AT1G75370, AT1G75730, AT1G77660, AT2G07721, AT2G10560, AT2G18360, AT2G18780, AT2G19850, AT2G19930, AT2G25720, AT2G26750, AT2G30650, AT2G35820, AT2G35920, AT2G36090, AT2G36240, AT2G36290, AT2G39920, AT2G42660, AT2G43670, AT2G45120, AT2G45750, AT3G02280, AT3G03440,
AT3G05570, AT3G05640, AT3G06310, AT3G06330, AT3G06590, AT3G06600, AT3G13845, AT3G13910, AT3G15200, AT3G17130, AT3G19000, AT3G25640, AT3G25805, AT3G25810, AT3G26380, AT3G27320, AT3G27340, AT3G28220, AT3G28530, AT3G45770, AT3G49810, AT3G49930, AT3G50550, AT3G51400, AT3G51940,
AT3G54730, AT3G55890, AT3G55910, AT3G60780, AT3G62790, AT4G00530, AT4G01897, AT4G03180, AT4G08360, AT4G09640, AT4G12530, AT4G13100, AT4G17670, AT4G24130, AT4G25300, AT4G25310, AT4G27660, AT4G31570, AT4G35240, AT4G38810, AT5G03130, AT5G03140, AT5G03180, AT5G04780, AT5G04860,
AT5G14150, AT5G14940, AT5G15320, AT5G17980, AT5G19730, AT5G23380, AT5G23410, AT5G24580, AT5G26731, AT5G38130, AT5G44630, AT5G44730, AT5G46115, AT5G47060, AT5G47800, AT5G48640, AT5G50120, AT5G52330, AT5G53320, AT5G53800, AT5G53900, AT5G54200, AT5G54850, AT5G55010, AT5G58620,
AT5G58660, AT5G60760, AT5G63905, ATL6, AtLEA4-1, BBX18, BBX19, BGLU17, BRH1, BRL1, bZIP6, Cand8, CHX20, CID12, CIPK2, CLE12, CLE26, CNGC9, CRC, CRK1, cwINV4, CYP706A3, DAG2, DHNAT2, DOF2,
EMB2799, ENP, ERO2, EXO70G2, EXO70H2, FAB1, FAB1C, FAR1, FKF1, GA2OX6, GATA10, GATA11, GATA3, GI, GONST1, GSL04, GSTT2, GSTT3, GTA2, HAT22, HAT9, HCS2, HVA22D, HXK2, IAA31,
IBR10, IQD23, IQD3, JMT, KAT5, KNAT6, KT2, LEA7, LOL1, LPR1, MAKR5, MAPKKK6, MAPKKK7, MES11, MMZ2, MUB6, MYB115, MYB4, MYB5, NADP-ME1, NF-YB5, NGA1, NPY3, NRT1:2, OBP1,
OTS2, OXS2, PA2, PD1, PHOT1, PIN6, PIP2;5, PIT1, PP2-A2, PSK3, PUB12, PUX3, RHA3B, RING1B, RR12, RVE8, S1P, SARK, scpl41, SEH, SHP2, SOS1, SOS3, SPS2F, SS2,
STM, SUVH9, SWEET9, TBL39, TET16, THA1, TTR1, UBP7, UGE2, UGT72E3, UGT73B1, UPI, UPS2, UVR8, WAVH1, WES1, WNK2, WRI4, WRKY27, YAB5, ZIP5

Authors: Liming Lai and Xijin Ge
Collection: Literature
